Pathway figure: Ingenuity pathway analysis of phosphatidylinositol 3-kinase (PI3K) signaling pathway affected by angiotensin II
Paper: Angiotensin II stimulates in vitro branching morphogenesis of the isolated ureteric bud. Renfang Song, et al. Mech Dev. ;128(7-10):359-367. PMC3213329, Figure 3
Possible Homo sapiens genes, matched automatically to the figure's text: CP, PTEN, PDK1, PPAT, BAD, MDM2, RHEB, CTNNB1, NANOG, MTOR, EIF4E

Caption: Ingenuity pathway analysis of phosphatidylinositol 3-kinase (PI3K) signaling pathway affected by angiotensin II. Pink color indicates upregulated genes; green color indicates downregulated genes.
